MNXR156855: Exchange of IleGlyArg

Reaction: Isolecyl-Glycyl-Arginine (MNXM744758) [side 1] = Isolecyl-Glycyl-Arginine (MNXM744758) [side 2]
Mass and charge balanced. Transport between compartments.

The same reaction in each source database:
- BiGG EX_ileglyarg_e (Exchange of IleGlyArg): Isolecyl-Glycyl-Arginine [model boundary] = Isolecyl-Glycyl-Arginine [extracellular]
